Transcriptional suppression of microRNA-27a contributes to laryngeal cancer differentiation via GSK-3Beta-involved Wnt/Beta-catenin pathway
Transcriptional suppression of microRNA-27a contributes to laryngeal cancer differentiation via GSK-3β-involved Wnt/β-catenin pathway. Sheng Chen, et al. Oncotarget. 2017 Feb 28;8(9):14708-14718. PMC5362437, F5

. Schematic illustration of miR-27a in ATRA/RARα and GSK-3β-involved Wnt/β-catenin pathways.

Automatic matches of the figure's words to Homo sapiens gene names (unchecked): GSK3B, CTNNB1, LEF1, SOX2
